Reaction: 1,2-Diacyl-sn-glycerol (dihexadec-9-enoyl, n-C16:1) [side 1] = 1,2-Diacyl-sn-glycerol (dihexadec-9-enoyl, n-C16:1) [side 2]
Mass and charge balanced. Transport between compartments.
Compounds:
- 1,2-Diacyl-sn-glycerol (dihexadec-9-enoyl, n-C16:1) (MNXM3774; biggM:12dgr161), C35H64O5, charge 0, SMILES CCCCCCC=CCCCCCCCC(=O)OCC(CO)OC(=O)CCCCCCCC=CCCCCCC

The same reaction in each source database:
- BiGG: 1,2-Diacyl-sn-glycerol (dihexadec-9-enoyl, n-C16:1) [cytosol] = 1,2-Diacyl-sn-glycerol (dihexadec-9-enoyl, n-C16:1) [periplasm]
- ModelSEED: 1,2-Diacyl-sn-glycerol dihexadec-9-enoyl [outside] = 1,2-Diacyl-sn-glycerol dihexadec-9-enoyl [inside]

Names: 1,2 diacylglycerol transport via flipping (periplasm to cytoplasm, n-C16:1); 1,2 diacylglycerol transport via flipping (n-C16:1); 12DGR161tipp

Source identifiers: BiGG 12DGR161tipp, ModelSEED rxn07916
MetaNetX MNXR94679
